# serine/threonine kinase 17
KEGG ortholog K08804
Symbol: STK17
EC: 2.7.11.1

[Functional classification]
- KEGG Orthology (KO) > Brite Hierarchies > Protein families: metabolism > Protein kinases
- Enzymes > 2. Transferases > 2.7  Transferring phosphorus-containing groups > 2.7.11  Protein-serine/threonine kinases > 2.7.11.1  non-specific serine/threonine protein kinase
- Protein kinases > Serine/threonine kinases: CAMK group > DAPK family

[Genes in model organisms]
- Homo sapiens (human): STK17B, STK17A
- Mus musculus (house mouse): Stk17b
- Rattus norvegicus (rat): Stk17b
- Danio rerio (zebrafish): stk17a, stk17b, stk17al

[References]
- Sanjo H et al. DRAKs, novel serine/threonine kinases related to death-associated protein kinase that trigger apoptosis. J Biol Chem 273:29066-71 (1998) PMID:9786912
